Organism: Stenotrophomonas maltophilia (strain K279a)

Member: Phosphomethylpyrimidine synthase, gene thiC (Smlt3909), UniProt B2FT70, EC 4.1.99.17
  5-amino-1-(5-phospho-beta-D-ribosyl)imidazole + S-adenosyl-L-methionine = 4-amino-2-methyl-5-(phosphooxymethyl)pyrimidine + CO + 5'-deoxyadenosine + formate + L-methionine + 3 H(+) [RHEA:24840]
  Cofactors: [4Fe-4S] cluster
  Evidence for the pathway: by sequence model
Member: Thiazole synthase, gene thiG (Smlt3775), UniProt B2FSD0, EC 2.8.1.10
  [ThiS sulfur-carrier protein]-C-terminal-Gly-aminoethanethioate + 2-iminoacetate + 1-deoxy-D-xylulose 5-phosphate = [ThiS sulfur-carrier protein]-C-terminal Gly-Gly + 2-[(2R,5Z)-2-carboxy-4-methylthiazol-5(2H)-ylidene]ethyl phosphate + 2 H2O + H(+) [RHEA:26297]
  Location: Cytoplasm
  Evidence for the pathway: by sequence model

Pathway: thiamine diphosphate biosynthesis (cofactor biosynthesis) in Stenotrophomonas maltophilia (strain K279a).
